# IFNAR1
Organism: Homo sapiens
Protein name: Interferon alpha/beta receptor 1

Receptors in cell-cell communication lists:
ERBB3 (Receptor tyrosine-protein kinase erbB-3): listed by Cellinker (via LIANA)